Pathway: NAD(+) biosynthesis
Organism: Methylorubrum extorquens (strain PA1) (Methylobacterium extorquens)

Class: Cofactor biosynthesis

Sub-pathway: deamido-NAD(+) from nicotinate D-ribonucleotide
Step 1 of 1: Probable nicotinate-nucleotide adenylyltransferase, gene nadD (Mext_2869), UniProt A9W6Q3, EC 2.7.7.18
  nicotinate beta-D-ribonucleotide + ATP + H(+) = deamido-NAD(+) + diphosphate [RHEA:22860]
  Function: Catalyzes the reversible adenylation of nicotinate mononucleotide (NaMN) to nicotinic acid adenine dinucleotide (NaAD).
  Evidence for the pathway: by sequence model
